allylpyrocatechol
Mus musculus, Comparative Toxicogenomics Database, MeSH C523074

Interactions in context:
- allylpyrocatechol inhibits the reaction [Indomethacin results in increased expression of COL18A1 protein] (PMID 18431645)
- allylpyrocatechol promotes the reaction [Indomethacin results in increased expression of EGF protein] (PMID 18431645)
- allylpyrocatechol inhibits the reaction [Lipopolysaccharides results in increased expression of IL12B mRNA] (PMID 18602073)
- allylpyrocatechol inhibits the reaction [Lipopolysaccharides results in increased phosphorylation of and results in increased degradation of NFKBIA protein] (PMID 18602073)
- allylpyrocatechol inhibits the reaction [Lipopolysaccharides results in increased expression of NOS2 mRNA] (PMID 18602073)
- allylpyrocatechol inhibits the reaction [Indomethacin results in decreased expression of PTGS1 protein] (PMID 18431645)
- allylpyrocatechol inhibits the reaction [Indomethacin results in decreased expression of PTGS2 protein] (PMID 18431645)
- allylpyrocatechol inhibits the reaction [Lipopolysaccharides results in increased expression of PTGS2 mRNA] (PMID 18602073)
- allylpyrocatechol inhibits the reaction [Lipopolysaccharides results in increased expression of TNF mRNA] (PMID 18602073)
- allylpyrocatechol inhibits the reaction [Indomethacin results in decreased expression of VEGFA protein] (PMID 18431645)
- allylpyrocatechol inhibits the reaction [Indomethacin results in decreased expression of VWF protein] (PMID 18431645)
